MNXR180130: L-Proline,2-oxoglutarate:oxygen oxidoreductase (4-hydroxylating)

Reaction: L-proline + 2-oxoglutarate + O2 = CO2 + succinate + 4-hydroxyproline
Not balanced or not checked.
Compounds:
- L-proline (MNXM114; chebi:60039), C5H9NO2, charge 0, SMILES O=C([O-])[C@@H]1CCC[NH2+]1
- 2-oxoglutarate (MNXM1368744; chebi:16810), C5H4O5, charge -2, SMILES O=C([O-])CCC(=O)C(=O)[O-]
- O2 (MNXM735438; chebi:15379), O2, charge 0, SMILES O=O
- CO2 (MNXM13; chebi:16526), CO2, charge 0, SMILES O=C=O
- succinate (MNXM25; chebi:30031), C4H4O4, charge -2, SMILES O=C([O-])CCC(=O)[O-]
- 4-hydroxyproline (MNXM736066; seedM:cpd29317)
EC numbers: 1.14.11.2 (procollagen-proline 4-dioxygenase)

The same reaction in each source database:
- ModelSEED rxn32280 (L-Proline,2-oxoglutarate:oxygen oxidoreductase (4-hydroxylating); rxn635_g): O2 + 2-Oxoglutarate + L-Proline = CO2 + Succinate + 4-hydroxyproline
- ModelSEED rxn32283 (L-Proline,2-oxoglutarate:oxygen oxidoreductase (4-hydroxylating); rxn635_v): O2 + 2-Oxoglutarate + L-Proline = CO2 + Succinate + 4-hydroxyproline
